MNXR171253: reaction in the MetaNetX namespace

Reaction: a di-trans,poly-cis-dolichyl phosphate + beta-D-glucosyl-(1->3)-O-chenodeoxycholate = a di-trans,poly-cis-dolichyl beta-D-glucosyl phosphate + chenodeoxycholate
Not balanced or not checked.
Compounds:
- a di-trans,poly-cis-dolichyl phosphate (MNXM1560871; rheaP:19498)
- beta-D-glucosyl-(1->3)-O-chenodeoxycholate (MNXM746770; chebi:142610), C30H49O9, charge -1, SMILES C[C@H](CCC(=O)[O-])[C@H]1CC[C@H]2[C@@H]3[C@H](O)C[C@@H]4C[C@H](O[C@@H]5O[C@H](CO)[C@@H](O)[C@H](O)[C@H]5O)CC[C@]4(C)[C@H]3CC[C@]12C
- a di-trans,poly-cis-dolichyl beta-D-glucosyl phosphate (MNXM1560875; rheaP:19502)
- chenodeoxycholate (MNXM727182; chebi:36234), C24H39O4, charge -1, SMILES C[C@H](CCC(=O)[O-])[C@H]1CC[C@H]2[C@@H]3[C@H](O)C[C@@H]4C[C@H](O)CC[C@]4(C)[C@H]3CC[C@]12C

The same reaction in each source database:
- Rhea 59104: a di-trans,poly-cis-dolichyl beta-D-glucosyl phosphate + chenodeoxycholate = beta-D-glucosyl-(1->3)-O-chenodeoxycholate + a di-trans,poly-cis-dolichyl phosphate + H(+)
